Pathway figure: Bioenergetic Evolution Explains Prevalence of Low Nephron Number at Birth: Risk Factor for CKD
Paper: Bioenergetic Evolution Explains Prevalence of Low Nephron Number at Birth: Risk Factor for CKD. Robert L. Chevalier. Kidney360. 2020 Aug 27;1(8):863-879. PMC8815749, F6
Text mining of the figure suggests these Homo sapiens genes: HBA1, HBA2, HBB, HBD, HBE1, HBG1, HBG2, HBM, HBQ1, HBZ, EPO, TIMP1, EPX, TXNIP, NOS1, NOS2, NOS3

Caption: Hypoxia inducible factor (HIF) as the integrator of energy available to the fetus, coordinating organ development. At low oxygen tension, HIF-1α escapes degradation and initiates a cascade of signaling steps resulting in transcription of hypoxia-response element–containing genes. Energy delivery to the fetus can be reduced by maternal nutritional insufficiency, hypoxia due to maternal smoking, or increased hemoglobin-oxygen affinity resulting from gestational diabetes (). Maternal smoking also impairs fetal mitochondrial biogenesis via hypermethylation of PGC1α, leading to impaired nephrogenesis (). The HIF pathway represents an integrated signaling system that coordinates fetal cellular development with environmental stimuli by modulating metabolism to coordinate allocation of energy between processes occurring at multiple levels (cells, organs, organisms) through time (fetal development, life cycle, and across generations). The output of this process is manifested as trade-offs in fetal organ development. In human fetal kidneys of 14–24 weeks gestation, HIF-1α is expressed in glomeruli and collecting ducts, whereas HIF-2α is present in interstitial and peritubular cells (). After completion of nephrogenesis (33 weeks), both isoforms of HIF are undetectable, consistent with a regulatory role for oxygen tension in nephrogenesis. In fetuses subjected to maternal smoking, kidney growth is stimulated between 23 and 27 weeks gestation, then markedly slowed through 32 weeks (a period of maximal nephrogenesis) (,). By contrast, cardiac growth in fetuses of smoking mothers is suppressed at 23–27 weeks, but increases by 32 weeks (). These adaptive changes are likely driven by HIF stimulating early renal erythropoietin (EPO) production and later cardiac hypertrophy. NOS, nitric oxide synthase; VEGF, vascular endothelial growth factor.
